benzyloxycarbonyl-valyl-alanyl-aspartyl-fluoromethane
Rattus norvegicus, Comparative Toxicogenomics Database, MeSH C103712

Interactions in context:
- benzyloxycarbonyl-valyl-alanyl-aspartyl-fluoromethane inhibits the reaction [Doxorubicin results in increased activity of CASP3 protein] (PMID 25997894)
- benzyloxycarbonyl-valyl-alanyl-aspartyl-fluoromethane inhibits the reaction [Doxorubicin results in increased activity of CASP9 protein] (PMID 25997894)

Effects on cell and tissue processes:
- benzyloxycarbonyl-valyl-alanyl-aspartyl-fluoromethane inhibits the reaction [Methamphetamine results in increased positive regulation of apoptotic process], in Liver, Fibroblasts, Cell Line (PMID 28341135)
